CASP3: innate immunity interactions
Curated in InnateDB. Organism: Homo sapiens.

CASP3 cleaves PARP1 (cleavage reaction; CASP3 as enzyme, PARP1 as enzyme target). enzymatic study, PMID 9875225
CASP3 cleaves PLA2G4A (cleavage reaction; CASP3 as enzyme, PLA2G4A as enzyme target). enzymatic study, PMID 9875225
CDK2 physically associates with CASP3 (physical association). coimmunoprecipitation, embryonic stem cell line, PMID 21319273